Organism: Homo sapiens

Complexes listed under this subunit:
[this subunit] x3 [PDB; PDB:8fzb]

Subunit: EEF2KMT